A lipid-related gene of Danio rerio (LIPID MAPS Proteome Database).

Similarity: Belongs to the cytochrome P450 family.
GO function: heme binding (IEA); iron ion binding (IEA); monooxygenase activity (IEA); oxidoreductase activity, acting on paired donors, with incorporation or reduction of molecular oxygen (IEA)
Domains: Cytochrome P450; Cytochrome P450, E-class, group IV; Cytochrome P450, conserved site

This is cyp51, cytochrome P450, family 51 (Danio rerio).